anxa13, annexin A13 (Danio rerio)
=================================

Lipid-related gene in the LIPID MAPS Proteome Database (LMP011503). Gene ID 81880. UniProt Q6PHG3.

Synonyms: anx13; wu:fb40a08
Similarity: Belongs to the annexin family.
Similarity: Contains 4 annexin repeats.
Similarity: Contains annexin repeats.
GO function: calcium-dependent phospholipid binding (IEA); calcium ion binding (IEA)
Domains: Annexin; Annexin repeat, conserved site; Annexin_repeat